Reaction: S-adenosyl-L-methionine:pyridine N-methyltransferase
KEGG reaction R02862

Equation:
S-Adenosyl-L-methionine + Pyridine <=> S-Adenosyl-L-homocysteine + N-Methylpyridinium

Compounds:
S-Adenosyl-L-methionine (C00019, C15H22N6O5S)
S-Adenosyl-L-homocysteine (C00021, C14H20N6O5S)
Pyridine (C00747, C5H5N)
N-Methylpyridinium (C02724, C6H8N)

Substrate-product pairs:
S-Adenosyl-L-methionine / S-Adenosyl-L-homocysteine (RC00003)
Pyridine / N-Methylpyridinium (RC00484)

Enzymes:
pyridine N-methyltransferase (EC 2.1.1.87)

Cross-references:
RHEA: 16896
